Data on one enzyme class from the literature (BRENDA) (part 21 of 30)
Reaction: [a protein]-serine/threonine phosphate + H2O = [a protein]-serine/threonine + phosphate

Post-translational modification:
- carboxymethylation (PP2AC undergoes at least three different posttranslational modifications: phosphorylation of Tyr-307, carboxymethylation of Leu-309, and phosphorylation of unidentified threonine residues); Mus musculus [Kim 2008]
- methylation; Homo sapiens [Sents 2013]
- phosphoprotein (PA3346 is phosphorylated in the active state by HptB); Pseudomonas aeruginosa [Hsu 2008]
- phosphoprotein (PKA is known to phosphorylate and activate PP2A in brain); Homo sapiens [Eto 2009]
- phosphoprotein (PP2AC undergoes at least three different posttranslational modifications: phosphorylation of Tyr-307, carboxymethylation of Leu-309, and phosphorylation of unidentified threonine residues); Mus musculus [Kim 2008]
- phosphoprotein (PstPMtb is itself phosphorylated on T137, T141, T174 and T290. Phosphorylation on all these sites together affects PstP activity against small molecule substrates in vitro. Phosphorylation on T174 affects cell wall metabolism in vivo. Phosphorylation on T137 of PstP may in vivo inhibit its activity against multiple substrates); Mycobacterium tuberculosis [Shamma 2022]
- phosphoprotein (in T-cells and fibroblasts, in response to interleukin-1, insulin or tumor necrosis factor alpha); Homo sapiens [Janssens 2001]
- phosphoprotein (phosphorylation by cyclin-dependent kinases lower PP1 activity in vitro and vivo); Homo sapiens [Tanuma 2008]
- phosphoprotein (phosphorylation of PTPN12 at Ser19 changes its substrate interface, and by doing so, selectively decreases its activity toward the human epidermal growth factor receptor 2 (HER2)-pY1196 site, but not other HER2 phosphorylation sites or other known PTPN12 substrates. Phosphorylation of Ser19 by CDK2 specifically increases EGF-induced HER2-pY1196 and PAK1-pT423 phosphorylation. Phosphorylation of PTPN12 byCDK2 impairs recruitment of the serine/threonine-protein kinase 1 (PAK1) to HER2, resulting in the blockade of the HER2-pY1196-PAK1-T423 signaling pathway, thus increases tumor cell motility); Homo sapiens [Li 2018]
- phosphoprotein (phosphorylation on T174 affects cell wall metabolism in vivo in Mycobacterium smegmatis); Mycolicibacterium smegmatis [Shamma 2022]
- phosphoprotein insertion of stoichiometric and site-specific phospho-Ser/Thr residues in the C-terminal tail of PTEN. No single phospho-modification of the Ser/Thr C-terminal cluster is dominant and each is partially additive in antagonizing catalysis. Conformational closure is influenced by the aggregate effect of multiple phospho-sites rather than dominated by a single phosphorylation site; Homo sapiens [Chen 2016a]
- proteolytic modification; Homo sapiens [Zeke 2005]
- side-chain modification (methylation); Homo sapiens [Xu 2008]
- side-chain modification (methylation at Leu309); Mus musculus, Rattus norvegicus [Yoo 2008]
- side-chain modification (methylation at the last C-terminal Leu-residue); Homo sapiens [Swiatek 2000]
- side-chain modification (methylation of the C-terminus of the catalytic subunit controls the formation of heterotrimeric holoenzymes by increasing the binding of regulatory B subunits); Bos taurus [Tolstykh 2000]
- side-chain modification (methylation on the carboxy group of the C-terminal residue Leu309, reversible in vivo); Homo sapiens [Janssens 2001]

Variants:
- A-549 human lung cells infected with group A Streptococcus (GAS) mutants lacking enzyme SP-PTP display increased Ser-/Thr-/Tyr-phosphorylation. Generation of Streptoccocus pyogenes mutant lacking the ptp-(Spy_0036) gene derived from the Type M1 M1T15448 strain by allelic replacement; Streptococcus pyogenes serotype M28 [Kant 2015]
- A-549 human lung cells infected with group A Streptococcus (GAS) mutants lacking enzyme SP-PTP display increased Ser-/Thr-/Tyr-phosphorylation. Generation of a M1T1DELTAPTP enzyme knockout mutant, phenotype, overview; Streptococcus pyogenes serotype M1 [Kant 2015]
- DELTAN-Pph22p, no interaction with protamine and polylysine in contrast to wild-type enzyme; Saccharomyces cerevisiae [Zabrocki 2002]
- HME cell treatment with siRNA for PP2A regulatory subunit A causes disruption of cell-cell adhesion and F-actin assembly without affecting the complex formation of E-cadherin with beta-and alpha-catenins, PP2A inactivation induces the dissociation of IQGAP1 from the E-cadheri-catenins complex; Homo sapiens [Takahashi 2006]
- PP1 overexpression compromises pre-mRNA splicing; Homo sapiens [Tanuma 2008]
- PP1-impaired mutant strains ppp1-Rip1 and ppp1-Rip2 show loss of DNA methylation; Neurospora crassa [Adhvaryu 2008]
- PP2A Calpha subunit knockout mice show early embryonic death; Mus musculus [Gallego 2005]
- PP2A subunit knock-down by RNAi, effects of altered subunit Balpha/delta level on cellular phosphoprotein levels, overview; Homo sapiens [Adams 2005]
- PP4 gene disruption by P element mutagenesis leads to a centrosomes-minus-microtubule-homozygous strain which has semi-lethal phenotype with early embryos exhibiting a decreased amount of PPP4c catalytic subunit mRNA and about 25% reduced wild-type PP4 protein; Drosophila melanogaster [Cohen 2005]
- PP4 knockdown by PPP4c catalytic subunit-RNAi interference leads to a semi-lethal phenotype with abberations in formation of spindles in mitosis and also in sperm meiosis; Caenorhabditis elegans [Cohen 2005]
- PP7 regulates the activity of phytochrome signaling pathway, since a complete absence of PP7 as in the psi2-DS mutants trigger a strong increase in the sensitivity of the plant to red and far-red light; Arabidopsis thaliana [Genoud 2008]
- RNAi depletion of TbALPH1 is performed with a tetracycline-inducible system; Trypanosoma brucei brucei [Kramer 2017]
- RNAi-mediated knockdown of the three Sj-pp1c genes, phenotypes, overview. Knockdown of the three Sj-pp1cs causes wide-ranging transcriptional changes in both sexes; Schistosoma japonicum [Zhao 2018]
- a complete loss of PP2C action is observed by expression of a phosphatase non-active form of ABI1 (ABINAP); Arabidopsis thaliana [Moes 2008]
- allelic exchange strategy is used to generate gene-specific mutants in Pseudomonas aeruginosa. Construction of a PA3346 gene knockout mutant with affected bacterial swarming activity and biofilm formation, overview; Pseudomonas aeruginosa [Hsu 2008]
- construction of Msmeg strains with a phospho-mimetic pstPT134EMsmeg allele and a phospho-ablative pstPT134AMsmeg allele replacing the wild-type pstP; Mycolicibacterium smegmatis [Shamma 2022]
- construction of a C-terminally truncated PP1alpha subunit and a chimeric PP1alpha subunit containing the C-terminus of PP2A; Homo sapiens [Gibbons 2005]
- construction of diverse Cdc55 mutants by random mutagenesis, analysis of their ability to interact with PP2A, overview; Saccharomyces cerevisiae [Koren 2004]
- construction of regucalcin-expressing transgenic Sprague-Dawley rats showing reduced protein phosphatase activity in the heart cytosol, overview; Rattus norvegicus [Ichikawa 2004]
- construction of transgenic rats expressing the inhibitory protein regucalcin in the heart muscle cell cytosol leading to reduced enzyme activity and abolishing the activating effect of Ca2+, overview; Rattus norvegicus [Ichikawa 2004]
- creating a conditional gene replacement pstP mutant in Mycobacterium smegmatis, using the recombineering method, depletion of PstP in Mycobacterium smegmatis leads to cell death/poor cell survival, phenotype, overview; Mycolicibacterium smegmatis [Sharma 2016]
- deletion of DhSIT4 in Debaryomyces hansenii by gene disruption, the constructed knockout mutant Dhsit4DELTA shows sensitivity towards Li+, Na+ and cell wall damaging agents. The expression of DhSit4p rescues salt, caffeine and calcofluor white sensitivity of Dhmpk1DELTA strain. The mutant Dhsit4DELTA has very limited ability to utilize succinate, glycerol and ethanol in comparison to dextrose. In contrast, wild-type DBH93 can utilize all these respiratory substrates very well; Debaryomyces hansenii [Chawla 2017]
- generation of diverse mutant forms of the wild-type strain ATCC BAA-334 / TIGR4 or Rx1, introduction of specific mutations in the phpP and jag genes, construction of a phpP knockout strain and a strain overexpressing phpP, phenotypes, overview. The unencapsulated Rx1 phpP knockout strain is viable. The morphology of both, the unencapsulated phpP null mutant and the phpP overexpression strain, clearly demonstrated that PhpP participates in the regulation of cell division and has an opposite regulatory effect to that of Ser/Thr protein kinase, StkP. The phpP knockout strain is sensitive to elevated temperature and oxidative stress. Phenotype of a DELTAjag mutant, overview; Streptococcus pneumoniae serotype 4 [Ulrych 2016]
- inhibition of PP2A-B56alpha by specific small hairpin RNA leads to c-Myc overexpression, elevated levels of c-Myc Ser62 phosphorylation, increased c-Myc activity, and can lead to cell transformation; Homo sapiens [Arnold 2006]
- knockout of PP2A subunits using dsDNA, and of the two B56 genes leaving A(B56)C and A(PR72)C heterotrimers intact activates caspases and cause apoptosis; Drosophila melanogaster [Gallego 2005]
- lacking the 44 C-terminal amino acids, only detectable in cytoplasm; Arabidopsis thaliana [Andreeva 2001b]
- mutants CNAaDELTAloop [containing the beta12-beta13 loop of PP1c in place of the L7 loop] and PP1DELTAloop [with the L7 loop (from Y311 to K318) substituted for the beta12-beta13 loop (from Y272 to A279)] show no activity; Homo sapiens [Xie 2006]
- mutation of key residues within the hydrophobic docking-cleft of the calcineurin catalytic domain impairs binding to all human RCAN proteins and to the calcineurin interacting proteins Cabin1 and AKAP79, overview; Homo sapiens [Martinez-Martinez 2009]
- nucleotide polymorphisms of IbPP2A1 in cultivar Xushu 18: ten polymorphic sites are found to be distributed in the coding region, including nucleotide polymorphisms located at sites 492, 1002, 1009, 1029, 1050, 1143, 1161, 1223, 1233, and 1481; Ipomoea batatas [Xu 2017]
- overexpression and conditional gene replacement of pstP with depletion of PstP in Mycobacterium tuberculosis, phenotypes, overview; Mycobacterium tuberculosis [Sharma 2016]
- removal of the TPR domain leads to a higher specific activity than wild-type enzyme at pH 7.5 but not at pH 5; Solanum lycopersicum [de la Fuente van Bentem 2003]
- short hairpin RNA targeting PPP5C gene is used to knockdown PP5 expression in human glioma cell lines U251 and U373, knockdown of PP5 mitigates glioma cell migration by lentivirus infection; Homo sapiens [Zhi 2015]
- the substitution mutant CNA(1-42)-PP1(9-330) has amino acids 1-42 of calcineurin A fused to truncated protein phosphatase 1 with N-terminal residues 1-8 deletion, the mutant is activated by both Mn2+ and Ni2+ and stimulated by chlorogenic acid; Homo sapiens [Xie 2009]
- C246S (no dephosphorylation of SAPK); Mus musculus [Johnson 2000]
- C291R (site-directed mutagenesis, mutation of a hydrophobic surface pocket residue of subunit PP1alpha, the mutant shows reduced activity and impaired binding to protein phosphatase inhibitor-1 and protein phosphatase inhibitor-2, as well as to the neuronal regulatory subunit neurabin-I, and GM, the skeletal muscle glycogen-targeting subunit); Homo sapiens [Gibbons 2005]
- C3S (reduced membrane association); Caenorhabditis elegans [Ramulu 2001]
- C8A (site-directed mutagenesis, inactive enzyme mutant of SP-PTP); Streptococcus pyogenes serotype M1 [Kant 2015]
- C93S (site-directed mutagenesis, inactive mutant); Thermococcus kodakarensis [Yun 2018]
- C95S (loss in activity); chicken anemia virus [Peters 2002]
- D122A (site-directed mutagenesis, catalytically inactive mutant); Mycoplasmopsis synoviae [Menegatti 2015]
- D136Y (the mutant shows decreased catalytic efficiency compared to the wild type enzyme); Enterococcus faecium [Sacco 2014]
- D18Y (inactive); Enterococcus faecium [Sacco 2014]
- D192A (site-directed mutagenesis, the mutant has abolished PhpP activity in vitro); Streptococcus pneumoniae serotype 4 [Ulrych 2016]
- D197K (the Balpha mutant shows impaired ability to facilitate the dephosphorylation of phosphorylated Tau); Homo sapiens [Xu 2008]
- D231A (site-directed mutagenesis, the mutant has abolished PhpP activity in vitro); Streptococcus pneumoniae serotype 4 [Ulrych 2016]
- D415A (site-directed mutagenesis of SynPPM3, the mutant shows reduced activity compared to the wild-type enzyme, the loss of activity differs in dependence of the substrate); Synechocystis sp. [Li 2005]
- D415N (site-directed mutagenesis of SynPPM3, the mutant shows reduced activity compared to the wild-type enzyme, the loss of activity differs in dependence of the substrate); Synechocystis sp. [Li 2005]
- D444N (site-directed mutagenesis of SynPPM3, the mutant shows reduced activity compared to the wild-type enzyme, the loss of activity differs in dependence of the substrate); Synechocystis sp. [Li 2005]
- D46N (site-directed mutagenesis, catalytically inactive mutant); Escherichia coli [Rajagopalan 2018]
- D604N (site-directed mutagenesis of SynPPM3, the mutant shows reduced activity compared to the wild-type enzyme, the loss of activity differs in dependence of the substrate); Synechocystis sp. [Li 2005]
- D608N (site-directed mutagenesis of SynPPM3, the mutant shows reduced activity compared to the wild-type enzyme, the loss of activity differs in dependence of the substrate, the activity with phosphotyrosine-RCML is highly increased compared to the wild-type enzyme); Synechocystis sp. [Li 2005]
- D63A (site-directed mutagenesis, the mutant shows reduced activity compared to wild-type); Thermococcus kodakarensis [Yun 2018]
- D63N (site-directed mutagenesis, the mutant shows reduced activity compared to wild-type); Thermococcus kodakarensis [Yun 2018]
- D63N/E132A (site-directed mutagenesis, the mutant shows reduced activity compared to wild-type); Thermococcus kodakarensis [Yun 2018]
- D648N (site-directed mutagenesis of SynPPM3, the mutant shows reduced activity compared to the wild-type enzyme, the loss of activity differs in dependence of the substrate); Synechocystis sp. [Li 2005]
- D88N (reduction of specific activity in vitro, no function in vivo); Homo sapiens [Myles 2001]
- D92A/G93S (reduced activity); Physcomitrium patens [Takezawa 2003]
- DELTA163-171 (reduced enzyme phosphorylation induced from SAPK); Mus musculus [Johnson 2000]
- DELTA207-231 (replaced by a Gly-Gly-sequence, same intracellular localisation as wild-type enzyme); Arabidopsis thaliana [Andreeva 2001b]
- E132A (site-directed mutagenesis, the mutant shows about 1.5fold increased activity compared to wild-type); Thermococcus kodakarensis [Yun 2018]
- E132L (site-directed mutagenesis, the mutant shows reduced activity compared to wild-type); Thermococcus kodakarensis [Yun 2018]
- E132Q (site-directed mutagenesis, the mutant shows about 2.5fold increased activity compared to wild-type); Thermococcus kodakarensis [Yun 2018]
- E27R (the Balpha mutant shows impaired ability to facilitate the dephosphorylation of phosphorylated Tau); Homo sapiens [Xu 2008]
- E414Q (site-directed mutagenesis of SynPPM3, the mutant shows reduced activity compared to the wild-type enzyme, the loss of activity differs in dependence of the substrate, the activity with 4-nitropehnyl phosphate is similar to the wild-type enzyme); Synechocystis sp. [Li 2005]
- E42A (site-directed mutagenesis, the mutant shows only slightly reduced sensitivity to inhibition by Inhibitor-3 compared to the wild-type enzyme); Homo sapiens [Fortwendel 2009]
- E42C (site-directed mutagenesis, the mutant shows only slightly reduced sensitivity to inhibition by Inhibitor-3 compared to the wild-type enzyme); Homo sapiens [Fortwendel 2009]
- E42T (site-directed mutagenesis, the mutant shows only slightly reduced sensitivity to inhibition by Inhibitor-3 compared to the wild-type enzyme); Homo sapiens [Fortwendel 2009]
- E51A (the mutation on the TPR domain results in significantly increased activity); Leishmania major [Norris-Mullins 2014]
- E618Q (site-directed mutagenesis of SynPPM3, the mutant shows reduced activity compared to the wild-type enzyme, the loss of activity differs in dependence of the substrate); Synechocystis sp. [Li 2005]
- F269C (increased enzyme activity against phosphorylase alpha and a higher sensitivity to calculin A); Dictyostelium discoideum [Andrioli 2003]
- G2A (reduced membrane association); Caenorhabditis elegans [Ramulu 2001]
- G95A (site-directed mutagenesis, the mutant shows about 10fold increased activity compared to wild-type); Thermococcus kodakarensis [Yun 2018]
- H117N (no changes in activity compared to wild-type enzyme); Lambdavirus lambda [White 2001]
- H118N (phosphatase-deficient mutant of PP2AC); Mus musculus [Kim 2008]
- H118N (reduction of specific activity in vitro, no function in vivo); Homo sapiens [Myles 2001]
- H186N (decreased phosphatase activity); Lambdavirus lambda [White 2001]
- H22N (decreased phosphatase activity); Lambdavirus lambda [White 2001]
- H248K (catalytically inactive mutant of PP1alpha); Mus musculus [Traweger 2008]
- H276A (the mutation on the C-terminal abolishes enzyme activity); Leishmania major [Norris-Mullins 2014]
- H92N (no changes in activity compared to wild-type enzyme); Lambdavirus lambda [White 2001]
- K238D (not inhibited by c(MpSIpYVA)); Homo sapiens [Yamaguchi 2006]
- K238Q (not inhibited by c(MpSIpYVA)); Homo sapiens [Yamaguchi 2006]
- K345E (the Balpha mutant exhibits similar activity as the wild type Balpha regulatory subunit of PP2A); Homo sapiens [Xu 2008]
- K345E (the Balpha mutant shows impaired ability to facilitate the dephosphorylation of phosphorylated Tau); Homo sapiens [Xu 2008]
- K48E (the Balpha mutant shows impaired ability to facilitate the dephosphorylation of phosphorylated Tau); Homo sapiens [Xu 2008]
- K72A (the mutation has no regulatory function in the catalytic activity of the enzyme); Leishmania major [Norris-Mullins 2014]
- L186A/L170A (no dephosphorylation of SAPK); Mus musculus [Johnson 2000]
- L289R (site-directed mutagenesis, mutation of a hydrophobic surface pocket residue of subunit PP1alpha, the mutant shows reduced activity and reduced sensitivity to protein phosphatase inhibitor-1 and protein phosphatase inhibitor-2, as well as to the neuronal regulatory subunit neurabin-I, and GM, the skeletal muscle glycogen-targeting subunit); Homo sapiens [Gibbons 2005]
- L309Q (nonphosphatase-deficient mutant of PP2AC); Mus musculus [Kim 2008]
- L309Q (the mutant enzyme cannot be methylated); Mus musculus, Rattus norvegicus [Yoo 2008]
- M290K (site-directed mutagenesis, mutation of a hydrophobic surface pocket residue of subunit PP1alpha, the mutant shows reduced activity and reduced sensitivity to protein phosphatase inhibitor-1 and protein phosphatase inhibitor-2, as well as to the neuronal regulatory subunit neurabin-I, and GM, the skeletal muscle glycogen-targeting subunit); Homo sapiens [Gibbons 2005]
- N75H (decreased phosphatase activity); Lambdavirus lambda [White 2001]
- N95D (reduced activity); Physcomitrium patens [Takezawa 2003]
- Q136A (site-directed mutagenesis, the mutant shows reduced activity compared to wild-type); Thermococcus kodakarensis [Yun 2018]
- R110E (inhibited by c(MpSIpYVA) similar to the wild type enzyme); Homo sapiens [Yamaguchi 2006]
- R124A (site-directed mutagenesis, the mutant shows reduced activity compared to wild-type); Thermococcus kodakarensis [Yun 2018]
- R124E (site-directed mutagenesis, the mutant shows reduced activity compared to wild-type); Thermococcus kodakarensis [Yun 2018]
- R14A (site-directed mutagenesis, the enzyme mutant of SP-PTP shows highly reduced activity compared to wild-type); Streptococcus pyogenes serotype M1 [Kant 2015]
- R163A (no effect of enzyme activity); Mus musculus [Johnson 2000]
- R164A (site-directed mutagenesis, the mutant's catalytic efficiency is 2.3fold lower compared to wild-type enzyme); Mycoplasmopsis synoviae [Menegatti 2015]
- R236L (the mutant does not display any dephosphorylation activity); Mus musculus [Toyo-oka 2008]
- S120R (the mutant shows strongly decreased catalytic efficiency compared to the wild type enzyme); Enterococcus faecium [Sacco 2014]
- S19A (site-directed mutagenesis, mutant PTPN12-S19A is efficient in inhibiting EGF-induced cell migration, the mutant does not produce significant differences in PTPN12's recognition of all HER2-phospho-peptides compared to wild-type PTPN12); Homo sapiens [Li 2018]
- S19E (site-directed mutagenesis, mutant PTPN12-S19E is less efficient in inhibiting EGF-induced cell migration, the mutant does not produce significant differences in PTPN12's recognition of all HER2-phospho-peptides compared to wild-type PTPN12); Homo sapiens [Li 2018]
- S39E (site-directed mutagenesis, the mutant impairs activity of PTPN12 toward all HER2-phosphopeptide by 2-3fold compared to wild-type, mutation S39E decreases the activity of PTPN12 toward all tested HER2 pY sites in vitro, the mutation directly affected the interaction between the PTPN12 and the residues flanking the pY of the HER2 phosphorylation sites); Homo sapiens [Li 2018]
- T101R (the mutant shows severely decreased catalytic efficiency compared to the wild type enzyme); Enterococcus faecium [Sacco 2014]
- T134A (site-directed mutagenesis, phospho-mimetic mutation of T134 on PstP. PstPT134AMsmeg is not stable); Mycolicibacterium smegmatis [Shamma 2022]
- T134E (naturally occurring mutation, phospho-mimetic mutation of T134 on PstP. PstPT134EMsmeg is stable. The mutation in Mycobacterium smegmatis (Msmeg) causes misregulation of peptidoglycan in vivo. The mutant strain has inconsistent doubling times); Mycolicibacterium smegmatis [Shamma 2022]
- T137E (naturally occurring mutation, the phospho-mimetic mutation of T137 on PstP negatively regulates its catalytic activity against the cell wall regulators FhaA, Wag31, CwlM, PknB and PknA. His-tagged mutant PstPcT137EMtb is inactive in vitro against all tested substrates, except for His-/MBP-tagged PknBMtb and His-/MBP-tagged PknAMtb, but activity with the latter is reduced compared to wild-type); Mycobacterium tuberculosis [Shamma 2022]
- T364A (the mutant associates with Cdc55p at near-wild type level); Saccharomyces cerevisiae [Li 2008]
- T364D (the mutation disrupts PP2ABAC heterotrimer formation, the Pph21p mutant does not associate stably with Cdc55p); Saccharomyces cerevisiae [Li 2008]
- V41D (site-directed mutagenesis, the mutant shows unaltered sensitivity to inhibition by Inhibitor-3 compared to the wild-type enzyme); Homo sapiens [Fortwendel 2009]
- W43A (site-directed mutagenesis, the mutant shows unaltered sensitivity to inhibition by Inhibitor-3 compared to the wild-type enzyme); Homo sapiens [Fortwendel 2009]
- W58A/D59A (the mutant shows markedly reduced activity compared to the wild type enzyme); Homo sapiens [Wilkins 2014]
- W58A/D59A/W62A/D63A (the mutant shows markedly reduced activity compared to the wild type enzyme); Homo sapiens [Wilkins 2014]
- W62A/D63A (the mutant shows markedly reduced activity compared to the wild type enzyme); Homo sapiens [Wilkins 2014]
- Y307F (nonphosphatase-deficient mutant of PP2AC); Mus musculus [Kim 2008]
- Y367E (the mutation disrupts PP2ABAC heterotrimer formation, the Pph21p mutant does not associate stably with Cdc55p); Saccharomyces cerevisiae [Li 2008]
- Y367F (the mutant associates with Cdc55p at near-wild type level); Saccharomyces cerevisiae [Li 2008]
- Y451A (okadaic acid insensitive mutant of PP5); Homo sapiens [Golden 2008b]

Enzyme: EC 3.1.3.16: protein-serine/threonine phosphatase.

References:
[Janssens 2001] Janssens, V.; Goris, J. Protein phosphatase 2A: a highly regulated family of serine/threonine phosphatases implicated in cell growth and signaling (2001), Biochem. J., 353, 417-439.
[Myles 2001] Myles, T.; Schmidt, K.; Evans, D.R.H.; Cron, P.; Hemmings, B.A. Active-site mutations impairing the catalytic function of the catalytic subunit of human protein phosphatase 2A permit baculovirus-mediated overexpression in insect cells (2001), Biochem. J., 357, 225-232.
[Andrioli 2003] Andrioli, L.P.; Zaini, P.A.; Viviani, W.; Da Silva, A.M. Dictyostelium discoideum protein phosphatase-1 catalytic subunit exhibits distinct biochemical properties (2003), Biochem. J., 373, 703-711.
[White 2001] White, D.J.; Reiter, N.J.; Sikkink, R.A.; Yu, L.; Rusnak, F. Identification of the high affinity Mn2+ binding site of Bacteriophage l phosphoprotein phosphatase: effects of metal ligand mutations on electron paramagnetic resonance spectra and phosphatase activities (2001), Biochemistry, 40, 8918-8929.
[Tolstykh 2000] Tolstykh, T.; Lee, J.; Vafai, S.; Stock, J.B. Carboxyl methylation regulates phosphoprotein phosphatase 2A by controlling the association of regulatory B subunits (2000), EMBO J., 19, 5682-5691.
[Swiatek 2000] Swiatek, W.; Sugajska, E.; Lankiewicz, L.; Hemmings, B.A.; Zolnierowicz, S. Biochemical characterization of recombinant subunits of type 2A protein phosphatase overexpressed in Pichia pastoris (2000), Eur. J. Biochem., 267, 5209-5216.
[Zabrocki 2002] Zabrocki, P.; Swiatek, W.; Sugajska, E.; Thevelein, J.M.; Wera, S.; Zolnierowicz, S. The Saccharomyces cerevisiae type 2A protein phosphatase Pph22p is biochemically different from mammalian PP2A (2002), Eur. J. Biochem., 269, 3372-3382.
[Johnson 2000] Johnson, T.R.; Biggs, J.R.; Winbourn, S.E.; Kraft, A.S. Regulation of dual-specificity phosphatases M3/6 and hVH5 by phorbol esters. Analysis of a delta-like domain (2000), J. Biol. Chem., 275, 31755-31762.
[Ramulu 2001] Ramulu, P.; Nathans, J. Cellular and subcellular localization, N-terminal acylation, and calcium binding of Caenorhabditis elegans protein phosphatase with EF-hands (2001), J. Biol. Chem., 276, 25127-25135.
[Peters 2002] Peters, M.A.; Jackson, D.C.; Crabb, B.S.; Browning, G.F. Chicken anemia virus VP2 is a novel dual specificity protein phosphatase (2002), J. Biol. Chem., 277, 39566-39573.
[Takezawa 2003] Takezawa, D. Characterization of a novel plant PP2C-like protein Ser/Thr phosphatase as a calmodulin-binding protein (2003), J. Biol. Chem., 278, 38076-38083.
[Andreeva 2001b] Andreeva, A.V.; Kutuzov, M.A. Nuclear localization of the plant protein Ser/Thr phosphatase PP7 (2001), Mol. Cell. Biol. Res. Commun., 4, 345-352.
[de la Fuente van Bentem 2003] de la Fuente van Bentem, S.; Vossen, J.H.; Vermeer, J.E.; de Vroomen, M.J.; Gadella, T.W., Jr.; Haring, M.A.; Cornelissen, B.J. The subcellular localization of plant protein phosphatase 5 isoforms is determined by alternative splicing (2003), Plant Physiol., 133, 702-712.
[Zeke 2005] Zeke, T.; Morrice, N.; Vazquez-Martin, C.; Cohen, P.T. Human protein phosphatase 5 dissociates from heat-shock proteins and is proteolytically activated in response to arachidonic acid and the microtubule-depolymerizing drug nocodazole (2005), Biochem. J., 385, 45-56.
[Gallego 2005] Gallego, M.; Virshup, D.M. Protein serine/threonine phosphatases: life, death, and sleeping (2005), Curr. Opin. Cell Biol., 17, 197-202.
[Cohen 2005] Cohen, P.T.; Philp, A.; Vazquez-Martin, C. Protein phosphatase 4 - from obscurity to vital functions (2005), FEBS Lett., 579, 3278-3286.
[Ichikawa 2004] Ichikawa, E.; Tsurusaki, Y.; Yamaguchi, M. Suppressive effect of regucalcin on protein phosphatase activity in the heart cytosol of normal and regucalcin transgenic rats (2004), Int. J. Mol. Med., 13, 289-293.
[Li 2005] Li, R.; Potters, M.B.; Shi, L.; Kennelly, P.J. The protein phosphatases of Synechocystis sp. strain PCC 6803: open reading frames sll1033 and sll1387 encode enzymes that exhibit both protein-serine and protein-tyrosine phosphatase activity in vitro (2005), J. Bacteriol., 187, 5877-5884.
[Koren 2004] Koren, R.; Rainis, L.; Kleinberger, T. The scaffolding A/Tpd3 subunit and high phosphatase activity are dispensable for Cdc55 function in the Saccharomyces cerevisiae spindle checkpoint and in cytokinesis (2004), J. Biol. Chem., 279, 48598-48606.
[Gibbons 2005] Gibbons, J.A.; Weiser, D.C.; Shenolikar, S. Importance of a surface hydrophobic pocket on protein phosphatase-1 catalytic subunit in recognizing cellular regulators (2005), J. Biol. Chem., 280, 15903-15911.
[Adams 2005] Adams, D.G.; Coffee, R.L., Jr.; Zhang, H.; Pelech, S.; Strack, S.; Wadzinski, B.E. Positive regulation of Raf1-MEK1/2-ERK1/2 signaling by protein serine/threonine phosphatase 2A holoenzymes (2005), J. Biol. Chem., 280, 42644-42654.
[Takahashi 2006] Takahashi, K.; Nakajima, E.; Suzuki, K. Involvement of protein phosphatase 2A in the maintenance of E-cadherin-mediated cell-cell adhesion through recruitment of IQGAP1 (2006), J. Cell. Physiol., 206, 814-820.
[Arnold 2006] Arnold, H.K.; Sears, R.C. Protein phosphatase 2A regulatory subunit B56alpha associates with c-myc and negatively regulates c-myc accumulation (2006), Mol. Cell. Biol., 26, 2832-2844.
[Yamaguchi 2006] Yamaguchi, H.; Durell, S.R.; Feng, H.; Bai, Y.; Anderson, C.W.; Appella, E. Development of a substrate-based cyclic phosphopeptide inhibitor of protein phosphatase 2Cdelta, Wip1 (2006), Biochemistry, 45, 13193-13202.
[Xie 2006] Xie, X.J.; Xue, C.Z.; Huang, W.; Yu, D.Y.; Wei, Q. The beta12-beta13 loop is a key regulatory element for the activity and properties of the catalytic domain of protein phosphatase 1 and 2B (2006), Biol. Chem., 387, 1461-1467.
[Golden 2008b] Golden, T.; Swingle, M.; Honkanen, R.E. The role of serine/threonine protein phosphatase type 5 (PP5) in the regulation of stress-induced signaling networks and cancer (2008), Cancer Metastasis Rev., 27, 169-178.
[Adhvaryu 2008] Adhvaryu, K.K.; Selker, E.U. Protein phosphatase PP1 is required for normal DNA methylation in Neurospora (2008), Genes Dev., 22, 3391-3396.
[Xie 2009] Xie, X.J.; Huang, W.; Xue, C.Z.; Wei, Q. The nonconserved N-terminus of protein phosphatase 2B confers its properties to protein phosphatase 1 (2009), IUBMB Life, 61, 178-183.
[Kim 2008] Kim, S.I.; Kwak, J.H.; Wang, L.; Choi, M.E. Protein phosphatase 2A is a negative regulator of transforming growth factor-beta1-induced TAK1 activation in mesangial cells (2008), J. Biol. Chem., 283, 10753-10763.
[Hsu 2008] Hsu, J.L.; Chen, H.C.; Peng, H.L.; Chang, H.Y. Characterization of the histidine-containing phosphotransfer protein B-mediated multistep phosphorelay system in Pseudomonas aeruginosa PAO1 (2008), J. Biol. Chem., 283, 9933-9944.
[Toyo-oka 2008] Toyo-oka, K.; Mori, D.; Yano, Y.; Shiota, M.; Iwao, H.; Goto, H.; Inagaki, M.; Hiraiwa, N.; Muramatsu, M.; Wynshaw-Boris, A.; Yoshiki, A.; Hirotsune, S. Protein phosphatase 4 catalytic subunit regulates Cdk1 activity and microtubule organization via NDEL1 dephosphorylation (2008), J. Cell Biol., 180, 1133-1147.
[Yoo 2008] Yoo, S.J.; Jimenez, R.H.; Sanders, J.A.; Boylan, J.M.; Brautigan, D.L.; Gruppuso, P.A. The alpha4-containing form of protein phosphatase 2A in liver and hepatic cells (2008), J. Cell. Biochem., 105, 290-300.
[Li 2008] Li, Y.; Wei, H.; Hsieh, T.C.; Pallas, D.C. Cdc55p-mediated E4orf4 growth inhibition in Saccharomyces cerevisiae is mediated only in part via the catalytic subunit of protein phosphatase 2A (2008), J. Virol., 82, 3612-3623.
[Xu 2008] Xu, Y.; Chen, Y.; Zhang, P.; Jeffrey, P.D.; Shi, Y. Structure of a protein phosphatase 2A holoenzyme: insights into B55-mediated Tau dephosphorylation (2008), Mol. Cell, 31, 873-885.
[Moes 2008] Moes, D.; Himmelbach, A.; Korte, A.; Haberer, G.; Grill, E. Nuclear localization of the mutant protein phosphatase abi1 is required for insensitivity towards ABA responses in Arabidopsis (2008), Plant J., 54, 806-819.
[Genoud 2008] Genoud, T.; Santa Cruz, M.T.; Kulisic, T.; Sparla, F.; Fankhauser, C.; Metraux, J.P. The protein phosphatase 7 regulates phytochrome signaling in Arabidopsis (2008), PLoS ONE, 3, e2699.
[Traweger 2008] Traweger, A.; Wiggin, G.; Taylor, L.; Tate, S.A.; Metalnikov, P.; Pawson, T. Protein phosphatase 1 regulates the phosphorylation state of the polarity scaffold Par-3 (2008), Proc. Natl. Acad. Sci. USA, 105, 10402-10407.
[Fortwendel 2009] Fortwendel, J.R.; Juvvadi, P.R.; Pinchai, N.; Perfect, B.Z.; Alspaugh, J.A.; Perfect, J.R.; Steinbach, W.J. Differential effects of inhibiting chitin and 1,3-{beta}-D-glucan synthesis in ras and calcineurin mutants of Aspergillus fumigatus (2009), Antimicrob. Agents Chemother., 53, 476-482.
[Tanuma 2008] Tanuma, N.; Kim, S.E.; Beullens, M.; Tsubaki, Y.; Mitsuhashi, S.; Nomura, M.; Kawamura, T.; Isono, K.; Koseki, H.; Sato, M.; Bollen, M.; Kikuchi, K.; Shima, H. Nuclear inhibitor of protein phosphatase-1 (NIPP1) directs protein phosphatase-1 (PP1) to dephosphorylate the U2 small nuclear ribonucleoprotein particle (snRNP) component, spliceosome-associated protein 155 (Sap155) (2008), J. Biol. Chem., 283, 35805-35814.
[Eto 2009] Eto, M. Regulation of cellular protein phosphatase-1 (PP1) by phosphorylation of the CPI-17 family, C-kinase-activated PP1 inhibitors (2009), J. Biol. Chem., 284, 35273-35277.
[Martinez-Martinez 2009] Martinez-Martinez, S.; Genesca, L.; Rodriguez, A.; Raya, A.; Salichs, E.; Were, F.; Lopez-Maderuelo, M.D.; Redondo, J.M.; de la Luna, S. The RCAN carboxyl end mediates calcineurin docking-dependent inhibition via a site that dictates binding to substrates and regulators (2009), Proc. Natl. Acad. Sci. USA, 106, 6117-6122.
[Sents 2013] Sents, W.; Ivanova, E.; Lambrecht, C.; Haesen, D.; Janssens, V. The biogenesis of active protein phosphatase 2A holoenzymes: a tightly regulated process creating phosphatase specificity (2013), FEBS J., 280, 644-661.
[Sacco 2014] Sacco, E.; Cortes, M.; Josseaume, N.; Rice, L.B.; Mainardi, J.L.; Arthur, M. Serine/threonine protein phosphatase-mediated control of the peptidoglycan cross-linking L,D-transpeptidase pathway in Enterococcus faecium (2014), MBio, 5, e01446-14.
[Norris-Mullins 2014] Norris-Mullins, B.; Vacchina, P.; Morales, M.A. Catalytic activity of a novel serine/threonine protein phosphatase PP5 from Leishmania major (2014), Parasite, 21, 25.
[Wilkins 2014] Wilkins, J.; McConnell, C.; Tipton, P.; Hannink, M. A conserved motif mediates both multimer formation and allosteric activation of phosphoglycerate mutase 5 (2014), J. Biol. Chem., 289, 25137-25148 .
[Ulrych 2016] Ulrych, A.; Holeckova, N.; Goldova, J.; Doubravova, L.; Benada, O.; Kofronova, O.; Halada, P.; Branny, P. Characterization of pneumococcal Ser/Thr protein phosphatase phpP mutant and identification of a novel PhpP substrate, putative RNA binding protein Jag (2016), BMC Microbiol., 16, 247 .
[Zhi 2015] Zhi, X.; Zhang, H.; He, C.; Wei, Y.; Bian, L.; Li, G. Serine/threonine protein phosphatase-5 accelerates cell growth and migration in human glioma (2015), Cell. Mol. Neurobiol., 35, 669-677 .
[Zhao 2018] Zhao, L.; Lu, Z.; He, X.; Mughal, M.; Fang, R.; Zhou, Y.; Zhao, J.; Gasser, R.; Grevelding, C.; Ye, Q.; Hu, M. Serine/threonine protein phosphatase 1 (PP1) controls growth and reproduction in Schistosoma japonicum (2018), FASEB J., 32, 6626-6642 .
[Li 2018] Li, H.; Yang, D.; Ning, S.; Xu, Y.; Yang, F.; Yin, R.; Feng, T.; Han, S.; Guo, L.; Zhang, P.; Qu, W.; Guo, R.; Song, C.; Xiao, P.; Zhou, C.; Xu, Z.; Sun, J.P.; Yu, X. Switching of the substrate specificity of protein tyrosine phosphatase N12 by cyclin-dependent kinase 2 phosphorylation orchestrating 2 oncogenic pathways (2018), FASEB J., 32, 73-82 .
[Chawla 2017] Chawla, S.; Kundu, D.; Randhawa, A.; Mondal, A.K. The serine/threonine phosphatase DhSIT4 modulates cell cycle, salt tolerance and cell wall integrity in halo tolerant yeast Debaryomyces hansenii (2017), Gene, 606, 1-9 .
[Rajagopalan 2018] Rajagopalan, K.; Dworkin, J. Identification and biochemical characterization of a novel protein phosphatase 2C-like Ser/Thr phosphatase in Escherichia coli (2018), J. Bacteriol., 200, e00225-18 .
[Chen 2016a] Chen, Z.; Dempsey, D.R.; Thomas, S.N.; Hayward, D.; Bolduc, D.M.; Cole, P.A. Molecular features of phosphatase and tensin homolog (PTEN) regulation by C-terminal phosphorylation (2016), J. Biol. Chem., 291, 14160-14169 .
[Sharma 2016] Sharma, A.K.; Arora, D.; Singh, L.K.; Gangwal, A.; Sajid, A.; Molle, V.; Singh, Y.; Nandicoori, V.K. Serine/threonine protein phosphatase PstP of Mycobacterium tuberculosis is necessary for accurate cell division and survival of pathogen (2016), J. Biol. Chem., 291, 24215-24230 .
[Menegatti 2015] Menegatti, A.C.O.; Vernal, J.; Terenzi, H. The unique serine/threonine phosphatase from the minimal bacterium Mycoplasma synoviae biochemical characterization and metal dependence (2015), J. Biol. Inorg. Chem., 20, 61-75 .
[Kant 2015] Kant, S.; Agarwal, S.; Pancholi, P.; Pancholi, V. The Streptococcus pyogenes orphan protein tyrosine phosphatase, SP-PTP, possesses dual specificity and essential virulence regulatory functions (2015), Mol. Microbiol., 97, 515-540 .
[Yun 2018] Yun, H.Y.; Lee, J.; Kim, H.; Ryu, H.; Shin, H.C.; Oh, B.H.; Ku, B.; Kim, S.J. Structural study reveals the temperature-dependent conformational flexibility of Tk-PTP, a protein tyrosine phosphatase from Thermococcus kodakaraensis KOD1 (2018), PLoS ONE, 13, e0197635 .
[Xu 2017] Xu, P.; Yong, B.; Shao, H.; Shen, J.; He, B.; Ma, Q.; Yuan, X.; Wang, Y. Cloning and characterization of a serine/threonine protein phosphatase 2A-encoding gene IbPP2A1 from Ipomoea batatas (L.) lam (2017), Turk. J. Biol., 41, 148-157 .
[Kramer 2017] Kramer, S. The ApaH-like phosphatase TbALPH1 is the major mRNA decapping enzyme of trypanosomes (2017), PLoS Pathog., 13, e1006456 .
[Shamma 2022] Shamma, F.; Rego, E.H.; Boutte, C.C. Mycobacterial serine/threonine phosphatase PstP is phosphoregulated and localized to mediate control of cell wall metabolism (2022), Mol. Microbiol., 118, 47-60.